One subsystem of Koduru2022 - Lactobacillus casei BL23 (BioModels MODEL2210190002), a genome-scale metabolic model of Lacticaseibacillus casei BL23: 6 reactions and 6 genes.

1. alanyl aminopeptidase (cys-gly), EC 3.4.11.2
   Cys-Gly + H2O <=> L-Cysteine + Glycine  (cytoplasm)
   Genes: COBRAProtein562

2. glutamate-cysteine ligase, EC 6.3.2.2
   ATP + L-Cysteine + L-Glutamate => ADP + gamma-L-Glutamyl-L-cysteine + H+ + Phosphate  (cytoplasm)
   Genes: COBRAProtein280

3. glutathione synthetase, EC 6.3.2.3
   ATP + gamma-L-Glutamyl-L-cysteine + Glycine => ADP + Reduced glutathione + H+ + Phosphate  (cytoplasm)
   Genes: COBRAProtein280

4. glutathione peroxidase, EC 1.11.1.9
   2 Reduced glutathione + Hydrogen peroxide => Oxidized glutathione + 2 H2O  (cytoplasm)
   Genes: COBRAProtein304

5. glutathione-disulfide reductase, EC 1.8.1.7
   2 Reduced glutathione + Nicotinamide adenine dinucleotide phosphate <=> Oxidized glutathione + H+ + Nicotinamide adenine dinucleotide phosphate - reduced  (cytoplasm)
   Genes: COBRAProtein306 or COBRAProtein305

6. aminopeptidase (pro-gly), EC 3.4.11.2
   H2O + L-Prolinylglycine => Glycine + L-Proline  (cytoplasm)
   Genes: COBRAProtein563

Subsystem: Glutathione metabolism